hsa-miR-4254
Homo sapiens, miRTarBase

Content: experimentally tested microRNA to target interactions; genes are those of the organism named

Weak evidence from HITS-CLIP, PMID 19536157 (7):
- IFNAR2 (interferon alpha and beta receptor subunit 2)
- KHNYN (KH and NYN domain containing)
- PRKCH (protein kinase C eta)
- SDR9C7 (short chain dehydrogenase/reductase family 9C member 7)
- SNX20 (sorting nexin 20)
- TRAF2 (TNF receptor associated factor 2)
- UBXN2A (UBX domain protein 2A)

Weak evidence from HITS-CLIP, PMID 23313552 (7):
- ACACA (acetyl-CoA carboxylase alpha)
- EEIG2 (EEIG family member 2)
- GNL3L (G protein nucleolar 3 like)
- POLR3D (RNA polymerase III subunit D)
- RREB1 (ras responsive element binding protein 1)
- SUMO2 (small ubiquitin like modifier 2)
- UBE2Z (ubiquitin conjugating enzyme E2 Z)

Weak evidence from HITS-CLIP, PMID 23824327 (13):
- ABCC12 (ATP binding cassette subfamily C member 12)
- AHCY (adenosylhomocysteinase)
- AMDHD2 (amidohydrolase domain containing 2)
- CRCP (CGRP receptor component)
- HBEGF (heparin binding EGF like growth factor)
- METTL14 (methyltransferase 14, N6-adenosine-methyltransferase non-catalytic subunit)
- RIOK3 (RIO kinase 3)
- SIGLEC9 (sialic acid binding Ig like lectin 9)
- SORBS2 (sorbin and SH3 domain containing 2)
- STRN (striatin)
- STX1B (syntaxin 1B)
- TSPAN6 (tetraspanin 6)
- ZNF486 (zinc finger protein 486)

Weak evidence from PAR-CLIP, PMID 20371350 (5):
ACTR2 CACNG8 DENND4B HOXA13 VASN

Weak evidence from PAR-CLIP, PMID 21572407 (2):
- RAF1 (Raf-1 proto-oncogene, serine/threonine kinase)
- SUOX (sulfite oxidase)

Weak evidence from PAR-CLIP, PMID 22012620 (7):
- AGTPBP1 (ATP/GTP binding carboxypeptidase 1)
- ANGEL2 (angel homolog 2)
- DNAJC10 (DnaJ heat shock protein family (Hsp40) member C10)
- MTCL3 (MTCL family member 3)
- PRKD2 (protein kinase D2)
- SOD2 (superoxide dismutase 2)
- TFAM (transcription factor A, mitochondrial)

Weak evidence from PAR-CLIP, PMID 22100165 (3):
CYP3A5, RAB6B, RIMS4

Weak evidence from PAR-CLIP, PMID 23446348 (2):
- WBP2 (WW domain binding protein 2)
- HOXB6 (homeobox B6)

Weak evidence from PAR-CLIP, PMID 23592263 (8):
ABCC5, EFNA3, GMFB, PKM, PSMD11, TMEM126B, TRIM72, ZNF69

Weak evidence from PAR-CLIP, PMID 24398324 (2):
CCDC71L BTG2

Weak evidence from PAR-CLIP, PMID 26701625 (13):
CEBPB, SLIT3, RBM38, GEM, HMX1, GPS1, IFNLR1, CLU, PHC2, CDK16, FBXW8, CDKN1A, GMEB2

Weak evidence from PAR-CLIP, PMID 27292025 (7):
- BRIP1 (BRCA1 interacting DNA helicase 1)
- CDC34 (cell division cycle 34, ubiquitin conjugating enzyme)
- WIPF2 (WAS/WASL interacting protein family member 2)
- ZNF619 (zinc finger protein 619)
- ANKMY1 (ankyrin repeat and MYND domain containing 1)
- ZNF512B (zinc finger protein 512B)
- NSG2 (neuronal vesicle trafficking associated 2)
